Proposed mechanism of LAMB3-mediated tumor antiapoptotic signaling, invasion and metastasis through the PI3K/Akt axis in patients with pancreatic ductal adenocarcinoma (PDAC)
LAMB3 mediates apoptotic, proliferative, invasive, and metastatic behaviors in pancreatic cancer by regulating the PI3K/Akt signaling pathway. Hong Zhang, et al. Cell Death Dis. 2019 Mar;10(3):230. PMC6408539, F10

The proposed mechanism of LAMB3-mediated tumor antiapoptotic signaling, invasion and metastasis through the PI3K/Akt axis in patients with pancreatic ductal adenocarcinoma (PDAC)
